cd74a (ZFIN:ZDB-GENE-000901-1)
GO-CAM causal activity model. Organism: Danio rerio.

Annotated activities:
- cd74a acts causally upstream of or within inner ear development [genetic interaction: PMID 22210003]
- cd74a acts causally upstream of or within dendritic cell antigen processing and presentation [direct assay: PMID 25445909]
- cd74a acts causally upstream of or within neuromast development [genetic interaction: PMID 22210003]
- cd74a acts causally upstream of or within T cell activation involved in immune response [direct assay: PMID 25445909]
Other statements:
- cd74a (located in cell surface) [direct assay: PMID 25445909]